EC 3.1.30.1: Aspergillus nuclease S1

Reaction catalysed:
- Endonucleolytic cleavage to 5'-phosphomononucleotide and 5'-phosphooligonucleotide end-products
Other names: deoxyribonuclease S1; endonuclease S1; single-stranded-nucleate endonuclease
Comments:
- Preference for single-stranded substrate.
- Similar enzymes: Neurospora crassa nuclease, mung bean nuclease, Penicillium citrinum nuclease P1.
- Formerly EC 3.1.4.21.
Class: Hydrolases (EC 3.-.-.-) > Acting on ester bonds (EC 3.1.-.-) > Endoribonucleases active with either ribo- or deoxyribonucleic acids and producing 5'-phosphomonoesters (EC 3.1.30.-)
Cofactors recorded on its proteins: Zn(2+) (5), Mn(2+) (4), Ca(2+) (3)

Swiss-Prot proteins (7 in 3 organisms):
- Arabidopsis thaliana (Mouse-ear cress): ENDO1 (Q9SXA6), ENDO2 (Q9C9G4), ENDO3 (Q8LDW6), ENDO4 (F4JJL0), ENDO5 (F4JJL3)
- Aspergillus oryzae (strain ATCC 42149 / RIB 40) (Yellow koji mold): nucS (P24021)
- Penicillium citrinum: P24289
